MNXR130560: 3alpha-hydroxysteroid dehydrogenase (Re-specific)

Reaction: NADH + 5beta-Pregnane-21-ol-3,20-dione = 5beta-Pregnane-3alpha,21-diol-20-one + NAD(+)
Not balanced or not checked.
Compounds:
- NADH (MNXM10; chebi:57945), C21H27N7O14P2, charge -2, SMILES NC(=O)C1=CN([C@@H]2O[C@H](COP(=O)([O-])OP(=O)([O-])OC[C@H]3O[C@@H](N4C=NC5=C4N=CN=C5N)[C@H](O)[C@@H]3O)[C@@H](O)[C@H]2O)C=CC1
- 5beta-Pregnane-21-ol-3,20-dione (MNXM164362; sabiorkM:26642)
- 5beta-Pregnane-3alpha,21-diol-20-one (MNXM166594; sabiorkM:26643)
- NAD(+) (MNXM8; chebi:57540), C21H26N7O14P2, charge -1, SMILES NC(=O)C1=CC=C[N+]([C@@H]2O[C@H](COP(=O)([O-])OP(=O)([O-])OC[C@H]3O[C@@H](N4C=NC5=C4N=CN=C5N)[C@H](O)[C@@H]3O)[C@@H](O)[C@H]2O)=C1
EC numbers: 1.1.1.213 (3alpha-hydroxysteroid dehydrogenase (Re-specific))

The same reaction in each source database:
- SABIO-RK 11510: NAD+ + 5beta-Pregnane-3alpha,21-diol-20-one = NADH + H+ + 5beta-Pregnane-21-ol-3,20-dione
